Left side:
- trimethylamine N-oxide: CHEBI:15724; formula C3H9NO, charge 0; SMILES C[N+](C)(C)[O-]
- a menaquinol: POLYMER:9539; formula C11H10O2(C5H8)n, charge (0)(0)n; polymer of CHEBI:18151
- H(+) [hydron]: CHEBI:15378; formula H, charge 1; SMILES [H+]
Right side:
- trimethylamine [trimethylammonium]: CHEBI:58389; formula C3H10N, charge 1; SMILES C[NH+](C)C
- a menaquinone: POLYMER:9537; formula C11H8O2(C5H8)n, charge (0)(0)n; polymer of CHEBI:16374
- H2O [water]: CHEBI:15377; formula H2O, charge 0; SMILES O
Status: approved, chemically balanced.

Literature: PMID:8125918, PMID:11004177

These participants make up RHEA:29271: trimethylamine N-oxide + a menaquinol + H(+) = trimethylamine + a menaquinone + H2O
Cross-references: EcoCyc RXN0-5264; MetaCyc RXN0-5264
